4-aminobutyrate aminotransferase, mitochondrial (gene ABAT, UniProt P80404, HMDBP00248, locus 16p13.2); also called (S)-3-amino-2-methylpropionate transaminase, GABA aminotransferase, GABA transaminase, GABA-AT, GABA-T, Gamma-amino-N-butyrate transaminase, L-AIBAT

Organism: Homo sapiens
Type: enzyme
EC: 2.6.1.19, 2.6.1.22
Location: Mitochondrion matrix
General function: Involved in 4-aminobutyrate transaminase activity
Specific function: Catalyzes the conversion of gamma-aminobutyrate and L-beta-aminoisobutyrate to succinate semialdehyde and methylmalonate semialdehyde, respectively. Can also convert delta-aminovalerate and beta-alanine.
Domains: Aminotran_3 (PF00202)

Reactions
reaction R01648 (experimental data)
reaction R00908 (experimental data)
reaction R04188 (experimental data)

Pathways
2-Hydroxyglutric Aciduria (D And L Form) (SMP00136); 2-Methyl-3-Hydroxybutryl CoA Dehydrogenase Deficiency (SMP00137); 3-Hydroxy-3-Methylglutaryl-CoA Lyase Deficiency (SMP00138); 3-hydroxyisobutyric acid dehydrogenase deficiency (SMP00521); 3-hydroxyisobutyric aciduria (SMP00522); 3-Methylcrotonyl Coa Carboxylase Deficiency Type I (SMP00237); 3-Methylglutaconic Aciduria Type I (SMP00139); 3-Methylglutaconic Aciduria Type III (SMP00140); 3-Methylglutaconic Aciduria Type IV (SMP00141); 4-Hydroxybutyric Aciduria/Succinic Semialdehyde Dehydrogenase Deficiency (SMP00243); Alanine, aspartate and glutamate metabolism (map00250); Aspartate Metabolism (SMP00067); beta-Alanine metabolism (map00410); beta-Alanine metabolism (map00410); Beta-Ketothiolase Deficiency (SMP00173); Butanoate metabolism (map00650); Canavan Disease (SMP00175); Carnosinuria, carnosinemia (SMP00493); GABA-Transaminase Deficiency (SMP00351); GABAergic synapse (map04727); Glutamate Metabolism (SMP00072); Homocarnosinosis (SMP00385); Hyperinsulinism-Hyperammonemia Syndrome (SMP00339); Hypoacetylaspartia (SMP00192); Isobutyryl-coa dehydrogenase deficiency (SMP00523); Isovaleric acidemia (SMP00524); Isovaleric Aciduria (SMP00238); Malonic Aciduria (SMP00198); Malonyl-coa decarboxylase deficiency (SMP00502); Maple Syrup Urine Disease (SMP00199); Methylmalonate Semialdehyde Dehydrogenase Deficiency (SMP00384); Methylmalonic Aciduria (SMP00200); Methylmalonic Aciduria Due to Cobalamin-Related Disorders (SMP00201); Propanoate metabolism (map00640); Propanoate metabolism (map00640); Propionic Acidemia (SMP00236); Succinic semialdehyde dehydrogenase deficiency (SMP00567); Ureidopropionase Deficiency (SMP00492); Valine, leucine and isoleucine degradation (map00280); Valine, leucine and isoleucine degradation (map00280)

Associated metabolites
Pyridoxal 5'-phosphate; beta-Alanine; gamma-Aminobutyric acid; L-Glutamic acid (PMID 17139284, 17016423, 1983997, 3299141, 8979623); Oxoglutaric acid; Succinic acid semialdehyde; Famotidine; (S)-beta-Aminoisobutyric acid; (S)-Methylmalonic acid semialdehyde; L-2,4-diaminobutyric acid; Pyruvic acid (PMID 17355287, 16435204, 11752352); Beta-Alanyl-CoA; 2-Methyl-3-oxopropanoic acid; Malonic acid; Malonic semialdehyde; L-Alanine (PMID 17504214, 11752352); 4-ene-Valproic acid (PMID 17139284, 17016423, 6805473, 11025174, 2559361, 17514356); Phenelzine (PMID 17768678, 11775064, 7931216, 1610412, 8749840, 19203467, 1881457); Vigabatrin (PMID 10195585, 10206175, 10214744, 10503933, 10530689, 11752352)

Gene Ontology
Biological process: response to drug; response to ethanol; response to hypoxia; locomotory behavior; neurotransmitter catabolic process; neurotransmitter secretion; response to iron ion; behavioral response to cocaine; copulation; gamma-aminobutyric acid catabolic process; negative regulation of blood pressure; response to nicotine
Cellular component: mitochondrial matrix; 4-aminobutyrate transaminase complex
Function: binding; catalytic activity; transferase activity; transferase activity, transferring nitrogenous groups; cofactor binding; pyridoxal phosphate binding; transaminase activity; 4-aminobutyrate transaminase activity
Molecular function: pyridoxal phosphate binding; (S)-3-amino-2-methylpropionate transaminase activity; 4-aminobutyrate transaminase activity; succinate-semialdehyde dehydrogenase binding
Process: metabolic process; cellular metabolic process; cellular amino acid and derivative metabolic process; cellular amino acid derivative metabolic process; gamma-aminobutyric acid metabolic process

References
PMID 14702039, PMID 15489334, PMID 7721088, PMID 7851425, PMID 10407778